Ortholog: ubiquitin fusion degradation protein 1
KEGG ortholog K14016
Symbol: UFD1

Pathways
- Protein processing in endoplasmic reticulum (map04141)

Functional classification
- KEGG Orthology (KO) > Brite Hierarchies > Protein families: genetic information processing > Ribosome biogenesis
- Ribosome biogenesis > Eukaryotic type > Pre-60S particles > Ribosome quality control proteins

Genes in model organisms
- Homo sapiens (human): UFD1
- Mus musculus (house mouse): Ufd1
- Drosophila melanogaster (fruit fly): Ufd1
- Caenorhabditis elegans (nematode): ufd-1
- Saccharomyces cerevisiae (budding yeast): UFD1
- Arabidopsis thaliana (thale cress): UFD1, AT2G29070, AT4G38930
- Rattus norvegicus (rat): Ufd1
- Danio rerio (zebrafish): ufd1l
- Schizosaccharomyces pombe (fission yeast): ufd1
- Oryza sativa japonica (Japanese rice): 107276927, 4328514, 4336742

Cross-references
- COG: COG5140
- TC: 3.A.16.1

References
- Braun S et al. Role of the ubiquitin-selective CDC48(UFD1/NPL4 )chaperone (segregase) in ERAD of OLE1 and other substrates. EMBO J 21:615-21 (2002) doi:10.1093/emboj/21.4.615
